Regulon: LexA regulon
Organism: Mesorhizobium loti MAFF303099
Source: RegPrecise 3
Regulator type: Transcription factor
Regulation mode: repressor
Size: 14 genes in 14 operons
Method: comparative genomics reconstruction; positions are relative to the first gene's start codon
Biological process: SOS response
Effector: DNA damage
Regulator family: LexA
Regulator locus tag: mlr0626
Regulog: LexA - Rhizobiales

Regulated operons:
Operon rmuC
  Site: GTTCACGTTTTGATC at -16 (score 5)
  rmuC (mlr4857): DNA recombination protein RmuC
Operon lexA
  Site: GTTCTGGGTTTGTTT at -60 (score 4.9)
  lexA (mlr0626): SOS-response repressor and protease LexA (EC 3.4.21.88)
Operon uvrA
  Site: GTTCGGCCTTTGTTC at -167 (score 4.9)
  uvrA (mlr0750): Excinuclease ABC subunit A
Operon PF04055
  Site: GTTCTTGCTTTGTTC at -175 (score 5.6)
  PF04055 (mll7417): Radical SAM domain protein
Operon recA
  Sites: GTACGAAAAAAGAAC at -139 (score 1.5); GAACAAAAAAGGTAC at -73 (score 1.3)
  recA (mlr0030): Recombinase A
Operon uvrD2
  Site: GAACAAAGCGGAAAC at -30 (score -0.5)
  uvrD2 (mlr7946): ATP-dependent DNA helicase II
Operon ssb
  Site: GAACGAAAAGGGAAC at -116 (score 0.4)
  ssb (mll0743): Single-stranded DNA-binding protein
Operon parE
  Site: GAACGTAACAGGAAC at -86 (score 1.1)
  parE (mlr0901): Topoisomerase IV subunit B (EC 5.99.1.-)
Operon uvrD
  Site: GAACAAAACGTAGAC at -142 (score 0)
  uvrD (mlr1503): ATP-dependent DNA helicase II
Operon imuA
  Site: GAACATAACAGGAAC at -39 (score 1.2)
  imuA (mlr4426): Predicted RecA/RadA recombinase
Operon PF01443
  Site: GTTCCCTTTACGTTC at -122 (score 4.6)
  PF01443 (mll1421): RecD-like DNA helicase Atu2026
Operon greA
  Site: GTTTTCTTTTTGTAC at -71 (score 4.7)
  greA (mll2568): Transcription elongation factor GreA
Operon dinP
  Site: GTTCTCTTTATGTTC at -21 (score 5.2)
  dinP (mlr0866): DNA polymerase IV (EC 2.7.7.7)
Operon ruvC
  Site: GTTTCCGGTTTGTTC at -58 (score 4.8)
  ruvC (mll3901): Crossover junction endodeoxyribonuclease RuvC (EC 3.1.22.4)
